Relations of Homo sapiens PLUT in Comparative Toxicogenomics Database, through Pathway Commons

PLUT is affected by Aflatoxin B2 alpha [PMID 30157460]; aflatoxin B1 [PMID 30157460]; benzo[a]pyrene [PMID 30157460]; benzo[e]pyrene [PMID 30157460]; methapyrilene [PMID 30157460].